EFG1 (SGD:S000007608)
Organism: Saccharomyces cerevisiae S288C
Type: Gene Ontology causal activity model

Annotated activities:
- EFG1 has no recorded molecular function [GO_REF:0000015]
- EFG1 acts in re-entry into mitotic cell cycle after pheromone arrest [PMID 16510898]
- EFG1 acts in nuclear RNA surveillance [PMID 29481617]
- EFG1 acts in maturation of SSU-rRNA from tricistronic rRNA transcript (SSU-rRNA, 5.8S rRNA, LSU-rRNA) [PMID 12837249]
Other statements:
- EFG1 (located in nucleolus) [PMID 14562095]